Curated chemical-gene interactions, Comparative Toxicogenomics Database
Organism: Rattus norvegicus

The compound results in increased expression of mRNA:
- Esr1 (PMID 29248852)

The compound affects the expression of mRNA:
- Mt2 (PMID 23631162)

Interactions in context:
- the compound inhibits the reaction [Estradiol results in increased expression of ESR1 mRNA] (PMID 29248852)

Effects on cell and tissue processes:
- the compound results in increased positive regulation of transcription from RNA polymerase II promoter involved in cellular response to chemical stimulus, in Hepatocytes, Cell Line, Tumor (PMID 26022396)

Compound: Soil Pollutants (MeSH D012989)
